Improvement of Sepsis-Associated Encephalopathy by P2X7R Inhibitor through Inhibiting the Omi/HtrA2 Apoptotic Signaling Pathway
The Improvement of Sepsis-Associated Encephalopathy by P2X7R Inhibitor through Inhibiting the Omi/HtrA2 Apoptotic Signaling Pathway. Kaifang Wang, et al. Behav Neurol. 2022;2022:3777351. PMC8813303, F6

LPS stimulated cells to induce the P2X7R-mediated intracellular Omi/HtrA2 apoptosis signaling pathway. Under the stress stimulation of LPS, mitochondria in cells will produce a large amount of ATP and activate P2X7R on the cell surface. The activated P2X7R will cause a large amount of Ca2+ influx, and then the imbalance of intracellular Ca2+ homeostasis will lead to the production of a large amount of intracellular ROS and further cause mitochondrial damage. However, Ca2+ overload in mitochondria will further increase the production of ROS and cause the transfer of OMI/HtrA2 in the damaged mitochondrial membrane space into the cytoplasm. Omi/HtrA2 in the cytoplasm can crack the apoptosis inhibiting protein XIAP, which leads to the decrease of XIAP inhibiting caspase-3 and caspase-9 in cells, and promotes cell apoptosis.
